RHEA:70387: 3-oxosphinganine + octadecanoyl-CoA = N-octadecanoyl-3-oxosphinganine + CoA + H(+)

Left side:
- 3-oxosphinganine [3-dehydrosphinganinium(1+)]: CHEBI:58299; formula C18H38NO2, charge 1; SMILES CCCCCCCCCCCCCCCC(=O)[C@@H]([NH3+])CO
- octadecanoyl-CoA [stearoyl-CoA(4−)]: CHEBI:57394; formula C39H66N7O17P3S, charge -4; SMILES CCCCCCCCCCCCCCCCCC(=O)SCCNC(=O)CCNC(=O)[C@H](O)C(C)(C)COP(=O)([O-])OP(=O)([O-])OC[C@H]1O[C@@H](n2cnc3c(N)ncnc32)[C@H](O)[C@@H]1OP(=O)([O-])[O-]
Right side:
- N-octadecanoyl-3-oxosphinganine [N-stearoyl-3-ketodihydrosphingosine]: CHEBI:189540; formula C36H71NO3, charge 0; SMILES CCCCCCCCCCCCCCCCCC(=O)N[C@@H](CO)C(=O)CCCCCCCCCCCCCCC
- CoA [coenzyme A(4−)]: CHEBI:57287; formula C21H32N7O16P3S, charge -4; SMILES CC(C)(COP(=O)([O-])OP(=O)([O-])OC[C@H]1O[C@@H](n2cnc3c(N)ncnc32)[C@H](O)[C@@H]1OP(=O)([O-])[O-])[C@@H](O)C(=O)NCCC(=O)NCCS
- H(+) [hydron]: CHEBI:15378; formula H, charge 1; SMILES [H+]
Reaction SMILES (left to right): CCCCCCCCCCCCCCCC(=O)[C@@H]([NH3+])CO.CCCCCCCCCCCCCCCCCC(=O)SCCNC(=O)CCNC(=O)[C@H](O)C(C)(C)COP(=O)([O-])OP(=O)([O-])OC[C@H]1O[C@@H](N2C=NC3=C2N=CN=C3N)[C@H](O)[C@@H]1OP(=O)([O-])[O-]>>CCCCCCCCCCCCCCCCCC(=O)N[C@@H](CO)C(=O)CCCCCCCCCCCCCCC.CC(C)(COP(=O)([O-])OP(=O)([O-])OC[C@H]1O[C@@H](N2C=NC3=C2N=CN=C3N)[C@H](O)[C@@H]1OP(=O)([O-])[O-])[C@@H](O)C(=O)NCCC(=O)NCCS.[H+]
Status: approved, chemically balanced.
Specific form of: 3-oxosphinganine + a fatty acyl-CoA = N-acyl-3-oxosphinganine + CoA + H(+) (RHEA:70359)

Enzymes curated in Swiss-Prot (1 proteins, 1 organisms):
- Caulobacter vibrioides (strain NA1000 / CB15N) (Caulobacter crescentus): bcerS, Bacterial ceramide synthase (A0A0H3C8X0; physiological direction left-to-right; experimental; PMID:34969973)

Literature: PMID:34969973
